# Translocation and assembly module TamA (tamA, b4220, UniProt P0ADE4)

Organism: Escherichia coli K-12 MG1655
General function: protein secretion
Specific function: Part of the translocation and assembly module (TAM) autotransporter assembly complex, which functions in translocation of autotransporters across the outer membrane. Has anion selective channel-forming ability, but the physiological relevance of this activity is unclear.

## Gene Ontology
Function: cell outer membrane; integral component of cell outer membrane; protein secretion; TAM protein secretion complex